Reaction catalysed:
- 3'-phosphoadenylyl sulfate + keratan = adenosine 3',5'-bisphosphate + keratan 6'-sulfate
Pathways recorded on its proteins:
- Glycan metabolism (3)

Swiss-Prot proteins (11 in 6 organisms):
- Danio rerio (Zebrafish) (Brachydanio rerio): chst1 (Q6DBY9)
- Gallus gallus (Chicken): CHST3 (Q92179)
- Homo sapiens (Human): CHST1 (O43916), CHST3 (Q7LGC8), CHST6 (Q9GZX3)
- Mus musculus (Mouse): Chst1 (Q9EQC0), Chst3 (O88199), Chst5 (Q9QUP4)
- Rattus norvegicus (Rat): Chst1 (Q5RJQ0), Chst3 (Q9QZL2)
- Tetronarce californica (Pacific electric ray) (Torpedo californica): CHST3 (O93403)

This is EC 2.8.2.21, keratan sulfotransferase.
Class: Transferases (EC 2.-.-.-) > Transferring sulfur-containing groups (EC 2.8.-.-) > Sulfotransferases (EC 2.8.2.-)
Comments:
- Sulfation takes place at the 6-position of galactosyl and N-acetylglucosaminyl residues in keratan, a proteoglycan.
- Not identical with EC 2.8.2.5, EC 2.8.2.6 or EC 2.8.2.17.
